ELOB: pathway-derived functional interactions
Reactome functional interaction network. Organism: Homo sapiens.

- ELOB acts on [catalysis] STAT2.
- ELOB acts on and is acted on by [catalysis, same complex, shared input] CCDC22, COMMD1, CUL2, ELOC, RBX1, VHL.
- ELOB is acted on by [catalysis, inhibition, same complex, shared input] EPAS1, HIF1A, HIF3A.
- ELOB is acted on by [catalysis] ADRM1, COPS2, COPS3, COPS4, COPS5, COPS6, COPS7A, COPS7B, COPS8, GPS1, PSMA1, PSMA2, PSMA3, PSMA4, PSMA5, PSMA6, PSMA7, PSMB1, PSMB2, PSMB3, PSMB4, PSMB5, PSMB6, PSMB7, PSMC1, PSMC2, PSMC3, PSMC4, PSMC5, PSMC6, PSMD1, PSMD11, PSMD12, PSMD13, PSMD14, PSMD2, PSMD3, PSMD6, PSMD7, PSMD8, SEM1.
- ELOB is functionally linked, without direction, to [catalysis, inhibition, same complex, shared input] RPS27A, UBA52, UBB, UBC.
- ELOB is functionally linked, without direction, to [catalysis, inhibition, shared input] UBE2D1, UBE2D2, UBE2D3.
- ELOB is functionally linked, without direction, to [same complex, same reaction, shared input] UBXN7.
- ELOB is functionally linked, without direction, to [same complex, shared input] AFF4, APOBEC3G, CAND1, CCNH, CCNK, CCNT1, CCNT2, CDC73, CDK12, CDK7, CDK9, CSF3, CSF3R, CTDP1, CTR9, CUL5, DCUN1D1, EAF1, EAF2, ELL, ELOA, ELOA2, ERCC2, ERCC3, GTF2F1, GTF2F2, GTF2H1, GTF2H2, GTF2H3, GTF2H4, GTF2H5, HCK, IWS1, JAK1, JAK2, LEO1, LYN, MLLT1, MLLT3, MNAT1, NEDD8, NELFA, NELFB, NELFCD, NELFE, PAF1, POLR2A, POLR2B, POLR2C, POLR2D, POLR2E, POLR2F, POLR2G, POLR2H, POLR2I, POLR2J, POLR2K, POLR2L, RNF7, ROBO3, RTF1, SKIC8, SOCS1, SOCS3, SSRP1, SUPT16H, SUPT4H1, SUPT5H, SUPT6H, SYK, TCEA1, TYK2, UBE2F, UBE2M.
- ELOB is functionally linked, without direction, to [same complex] ANKRD9, ASB1, ASB10, ASB11, ASB12, ASB13, ASB14, ASB15, ASB16, ASB17, ASB18, ASB2, ASB3, ASB4, ASB5, ASB6, ASB7, ASB8, ASB9, CISH, EGLN1, EGLN3, FEM1A, FEM1B, FEM1C, LIMD1, LRR1, LRRC41, NEURL2, RACK1, SOCS2, SOCS5, SOCS6, SPSB1, SPSB2, SPSB3, SPSB4, TULP4, WSB1, WSB2, ZSWIM8.
- ELOB is functionally linked, without direction, to [shared input] HSP90AA1.
- ELOB is inhibited by (-) [inhibition] MUL1.